Pathway: L-leucine biosynthesis
Organism: Thermotoga maritima (strain ATCC 43589 / DSM 3109 / JCM 10099 / NBRC 100826 / MSB8)

Class: Amino-acid biosynthesis

Sub-pathway: L-leucine from 3-methyl-2-oxobutanoate
Step 1 of 4: 2-isopropylmalate synthase, gene leuA (TM_0553), UniProt Q9WZ23, EC 2.3.3.13
  3-methyl-2-oxobutanoate + acetyl-CoA + H2O = (2S)-2-isopropylmalate + CoA + H(+) [RHEA:21524]
  Cofactors: Mn(2+)
  Location: Cytoplasm
  Function: Catalyzes the condensation of the acetyl group of acetyl-CoA with 3-methyl-2-oxobutanoate (2-ketoisovalerate) to form 3-carboxy-3-hydroxy-4-methylpentanoate (2-isopropylmalate).
  Evidence for the pathway: by sequence model
Step 2 of 4: 3-isopropylmalate dehydratase large subunit 1, gene leuC1 (TM_0291), UniProt Q9WYC7, EC 4.2.1.33
  (2R,3S)-3-isopropylmalate = (2S)-2-isopropylmalate [RHEA:32287]
  Cofactors: [4Fe-4S] cluster
  Evidence for the pathway: by sequence model
Step 2 of 4: 3-isopropylmalate dehydratase large subunit 2, gene leuC2 (TM_0554), UniProt Q9WZ24, EC 4.2.1.33
  (2R,3S)-3-isopropylmalate = (2S)-2-isopropylmalate [RHEA:32287]
  Cofactors: [4Fe-4S] cluster
  Function: Catalyzes the isomerization between 2-isopropylmalate and 3-isopropylmalate, via the formation of 2-isopropylmaleate.
  Evidence for the pathway: by sequence model
Step 2 of 4: 3-isopropylmalate dehydratase small subunit 1, gene leuD1 (TM_0292), UniProt Q9WYC8, EC 4.2.1.33
  (2R,3S)-3-isopropylmalate = (2S)-2-isopropylmalate [RHEA:32287]
  Function: Catalyzes the isomerization between 2-isopropylmalate and 3-isopropylmalate, via the formation of 2-isopropylmaleate.
Step 2 of 4: 3-isopropylmalate dehydratase small subunit 2, gene leuD2 (TM_0555), UniProt Q9WZ25, EC 4.2.1.33
  (2R,3S)-3-isopropylmalate = (2S)-2-isopropylmalate [RHEA:32287]
  Function: Catalyzes the isomerization between 2-isopropylmalate and 3-isopropylmalate, via the formation of 2-isopropylmaleate.
Step 3 of 4: 3-isopropylmalate dehydrogenase, gene leuB (TM_0556), UniProt Q9WZ26, EC 1.1.1.85
  (2R,3S)-3-isopropylmalate + NAD(+) = 4-methyl-2-oxopentanoate + CO2 + NADH [RHEA:32271]
  Cofactors: Mg(2+), Mn(2+)
  Location: Cytoplasm
Step 4 of 4: Probable branched-chain-amino-acid aminotransferase, gene ilvE (TM_0831), UniProt P74921, EC 2.6.1.42
  L-leucine + 2-oxoglutarate = 4-methyl-2-oxopentanoate + L-glutamate [RHEA:18321]
  L-isoleucine + 2-oxoglutarate = (S)-3-methyl-2-oxopentanoate + L-glutamate [RHEA:24801]
  L-valine + 2-oxoglutarate = 3-methyl-2-oxobutanoate + L-glutamate [RHEA:24813]
  Cofactors: pyridoxal 5'-phosphate
  Function: Acts on leucine, isoleucine and valine.
